OR4B1 (olfactory receptor, family 4, subfamily B, member 1)
Signalling relations curated in SPIKE. Organism: Homo sapiens.

Member of: Olfactory receptors-F4 (family)